Kinetic measurements of one enzymatic reaction
Petunia hybrida: kaempferol 3-O-galactosyltransferase (EC 2.4.1.234), Q9SBQ8. Source: Purification, cloning, and heterologous expression of a catalytically efficient flavonol 3-O-galactosyltransferase expressed in the male gametophyte of Petunia hybrida (PMID 10567367).
  - forward direction; tissue pollen; rate law Michaelis-Menten; recombinant; pH 7.5, 43 °C; Km(Kaempferol) 1.1e-06 M, concentration(UDP-D-galactose) 0.005 M, kcat 61.1 s^-1, Vmax 0.00125 mol s^-1 g^-1, kcat/Km(Kaempferol) 5.6e+07 M^-1 s^-1, concentration(Kaempferol) 1e-06 to 2.5e-05 M, concentration(unknown compound) 5e-05 mg/ml
  - forward direction; tissue pollen; rate law Michaelis-Menten; recombinant; pH 7.5, 43 °C; Vmax 0.001252 mol s^-1 g^-1, concentration(Kaempferol) 2.5e-05 M, Km(UDP-D-galactose) 0.000426 M, concentration(UDP-D-galactose) 0.0001 to 0.005 M, kcat 61.2 s^-1, concentration(unknown compound) 5e-05 mg/ml, kcat/Km(UDP-D-galactose) 1.44e+05 M^-1 s^-1
  - reverse direction; tissue pollen; rate law Michaelis-Menten; recombinant; pH 6, 43 °C; concentration(Kaempferol 3-O-beta-D-galactoside) 1e-06 to 2.5e-05 M, concentration(unknown compound) 5e-05 mg/ml, Vmax 0.001175 mol s^-1 g^-1, Km(Kaempferol 3-O-beta-D-galactoside) 8.47e-06 M, kcat/Km(Kaempferol 3-O-beta-D-galactoside) 7.07e+06 M^-1 s^-1, concentration(UDP) 0.005 M, kcat 59.9 s^-1
  - reverse direction; tissue pollen; rate law Michaelis-Menten; recombinant; pH 6, 43 °C; kcat 50.9 s^-1, Km(UDP) 6.6e-05 M, concentration(UDP) 0.0001 to 0.005 M, Vmax 0.001042 mol s^-1 g^-1, kcat/Km(UDP) 7.7e+05 M^-1 s^-1, concentration(Kaempferol 3-O-beta-D-galactoside) 2.5e-05 M, concentration(unknown compound) 5e-05 mg/ml

Reaction: UDP-D-galactose + Kaempferol <-> UDP + Kaempferol 3-O-beta-D-galactoside (SABIO-RK)